Automatic matches of the figure's words to Homo sapiens gene names (unchecked): EPOR, MPO, HRAS, F2R, MDM2, CAT, IL4, CASP3, IL1B, GSTT1, IL2, TNF, ATM, VEGFA, CCL2, IFNG, PARP1, IL10, IL3, PRF1, TGFB1, GSTP1, VCAM1, TP53, PTGS2, BCL2, EPO, ODC1, PTEN, IL18, H2AX, IL17A, TNFSF11, IL6, FAS, BAX, B2M, TLR4, CD40, HMOX1, CDKN1A

Caption: Biological interactions among the formaldehyde-related genes, a hematological malignancies, and b cell processes. The molecular network analysis was conducted using Pathway Studio software (version 12.3). The relations between genes/proteins and other entities (disease and cell process) were analyzed. The schematic legend is located to the left
Paper: Formaldehyde exposure and leukemia risk: a comprehensive review and network-based toxicogenomic approach. Doo Seok Kang, et al. Genes Environ. 2021;43:13. PMC8042688, Fig. 1
Pathway figure: Biological interactions among the formaldehyde-related genes, a hematological malignancies, and b cell processes
